Functional impact of nuclear reorganization in cellular senescence
The functional impact of nuclear reorganization in cellular senescence. Azucena Rocha, et al. Brief Funct Genomics. 2022 Jan;21(1):24-34. PMC8789270, F3

The DDR response is triggered as a response to stress (irradiation, ROS), DNA damage or telomere uncapping, leading to the senescent state. Changes of nuclear localization of telomeres disrupt their maintenance and homeostasis. Nuclear cGAS accumulates at LINE-1 s and centromeres [], and it interferes with DNA repair [, ]. SIRT-6 sequestration to DNA damage sites impacts LINE-1 expression []. These changes lead to nuclear blebbing and the expulsion of CFFs [], which elicit an interferon response via the cGAS-STING pathway, leading to chronic inflammation [].
